MAP3K20 (Homo sapiens): relations recorded in Comparative Toxicogenomics Database
Gene-to-gene relations here were derived automatically, often by joining two papers through a shared chemical. They need not mean that one gene acts on the other.

MAP3K20 changes the state of CASP3; JUN; MAPK1; MAPK3; MAPK8 [PMID 15737997]; YAP1.
MAP3K20 controls expression of BCL2L1 [PMID 29105997]; CASP3 [PMID 29105997]; RELA.
MAP3K20 has its expression controlled by INS [PMID 28628672]; NOG [PMID 27188386]; PPARA [PMID 19710929].
MAP3K20 has its state changed by AQP7 [PMID 11972053, 32406909]; AQP9 [PMID 11972053, 19341753, 32406909]; AS3MT [PMID 28537708, 32406909]; CTSL [PMID 23968587, 32406909]; GSTO1 [PMID 16930657, 32406909]; PNP [PMID 12928150, 19248796, 32406909]; SLC10A1 [PMID 27129696, 32209977]; SLCO1B1 [PMID 16479312, 32406909].
MAP3K20 is affected by (+)-catechin [PMID 24763279]; 17beta-estradiol [PMID 23373633]; 2-methylcholine [PMID 21179406]; 3-isobutyl-1-methyl-7H-xanthine [PMID 28628672]; 5-fluorouracil [PMID 16584549]; Copper [PMID 24690739]; Dasatinib; FR900359 [PMID 37730182]; Lactic Acid [PMID 30851411]; acrolein [PMID 32699268]; aflatoxin B1 [PMID 27153756, 30157460]; alpha-pinene [PMID 32699268]; aristolochic acid A [PMID 33212167]; arsenite(3-) [PMID 32406909]; benzo[a]pyrene [PMID 20106945, 21632981, 27901495]; benzo[a]pyrene diol epoxide I [PMID 20018196]; benzo[e]pyrene [PMID 30157460]; bisphenol A [PMID 28628672]; butanal [PMID 26079696]; caffeine [PMID 35688186]; calcitriol [PMID 21592394]; chromium(6+) [PMID 27793765]; cisplatin [PMID 27392435]; crocidolite asbestos [PMID 17331233]; cyclosporin A [PMID 20106945, 25562108].
MAP3K20 is affected by dexamethasone [PMID 28628672]; disulfiram [PMID 24690739]; dorsomorphin [PMID 27188386]; doxorubicin [PMID 29105997]; entinostat [PMID 26272509, 27188386]; fisetin [PMID 31044527]; fluorescein 5-isothiocyanate; indometacin [PMID 28628672]; ivermectin [PMID 32959892]; lead(0) [PMID 19921347]; methapyrilene [PMID 30157460]; methylarsonous acid [PMID 20886546]; myristicin [PMID 24792648]; nickel atom [PMID 25583101]; oxaliplatin [PMID 16510598]; ozone [PMID 32699268]; paracetamol [PMID 21420995]; phenylmercury acetate [PMID 26272509, 27188386]; pirinixic acid [PMID 19710929]; protein kinase inhibitor [PMID 29105997]; quinoline [PMID 15737997]; raloxifene hydrochloride [PMID 19429434]; ribonucleotide; silicon dioxide [PMID 25895662]; tamoxifen [PMID 19429434].
MAP3K20 is affected by temozolomide [PMID 31758290]; testosterone [PMID 21592394]; trichostatin A [PMID 26272509, 27188386, 28542535]; triclosan [PMID 30510588]; valproic acid [PMID 24383497, 25979313, 26272509, 27188386, 28001369, 29154799]; volatile organic compound [PMID 32699268].
MAP3K20 is in a complex with G3BP1.